MNXR110506: reaction in the MetaNetX namespace

Reaction: diphosphate + AMP + L-Tyrosyl-[pcp] = Peptidyl-carrier protein + ATP + L-tyrosine
Not balanced or not checked.
Compounds:
- diphosphate (MNXM11; chebi:33019), HO7P2, charge -3, SMILES [H]OP(=O)([O-])OP(=O)([O-])[O-]
- AMP (MNXM728294; chebi:456215), C10H12N5O7P, charge -2, SMILES NC1=NC=NC2=C1N=CN2[C@@H]1O[C@H](COP(=O)([O-])[O-])[C@@H](O)[C@H]1O
- L-Tyrosyl-[pcp] (MNXM7488; chebi:31758), C9H10NO2S*, charge 0, SMILES [*]SC(=O)[C@@H](N)CC1=CC=C(O)C=C1
- Peptidyl-carrier protein (MNXM162583; keggC:C21097), H4S*, charge 0, SMILES [H]S[*]([H])([H])[H]
- ATP (MNXM3; chebi:30616), C10H12N5O13P3, charge -4, SMILES NC1=NC=NC2=C1N=CN2[C@@H]1O[C@H](COP(=O)([O-])OP(=O)([O-])OP(=O)([O-])[O-])[C@@H](O)[C@H]1O
- L-tyrosine (MNXM76; chebi:58315), C9H11NO3, charge 0, SMILES [NH3+][C@@H](CC1=CC=C(O)C=C1)C(=O)[O-]

The same reaction in each source database:
- KEGG R06751: L-Tyrosine + Peptidyl-carrier protein + ATP <=> L-Tyrosyl-[pcp] + AMP + Diphosphate
